MNXR155010: Transport of Hexanoyl Carnitine into the Extra Cellular Fluid

Reaction: O-hexanoyl-(R)-carnitine [side 1] = O-hexanoyl-(R)-carnitine [side 2]
Mass and charge balanced. Transport between compartments.

The same reaction in each source database:
- BiGG C6CRNe (Transport of Hexanoyl Carnitine into the Extra Cellular Fluid): Hexanoyl Carnitine [extracellular] = Hexanoyl Carnitine [cytosol]
- BiGG C6CRNtcx (Transport of Hexanoylcarnitine into Cytosol): Hexanoyl Carnitine [cytosol] = Hexanoyl Carnitine [peroxisome]
- BiGG EX_c6crn_e (Exchange of Hexanoyl Carnitine): Hexanoyl Carnitine [model boundary] = Hexanoyl Carnitine [extracellular]
- Rhea 74343: O-hexanoyl-(R)-carnitine(in) = O-hexanoyl-(R)-carnitine(out)
- VMH C6CRNe: hexanoyl carnitine [cytosol] => hexanoyl carnitine [extracellular]
- VMH C6CRNtcx: hexanoyl carnitine [peroxisome] => hexanoyl carnitine [cytosol]
- VMH C6CRNtr: hexanoyl carnitine [extracellular] => hexanoyl carnitine [cytosol]
